Type: protein
Organism: Homo sapiens

Targets:
1. [this protein] up-regulates PLN by phosphorylation. PMID 15598648
2. [this protein] up-regulates SRF by phosphorylation at Thr159. PMID 12809504

Regulator: DMPK
Identifier: Q09013
Protein name: Myotonin-protein kinase